# heat shock 70kDa protein 1/6/8
KEGG ortholog K03283
Symbol: HSPA1_6_8

Pathways
Spliceosome (map03040)
MAPK signaling pathway (map04010)
Protein processing in endoplasmic reticulum (map04141)
Endocytosis (map04144)
Longevity regulating pathway - multiple species (map04213)
Antigen processing and presentation (map04612)
map04900 (map04900)
Estrogen signaling pathway (map04915)
Prion disease (map05020)
Legionellosis (map05134)
Toxoplasmosis (map05145)
Measles (map05162)
Lipid and atherosclerosis (map05417)

Functional classification
KEGG Orthology (KO) > Brite Hierarchies > Protein families: metabolism > Protein phosphatases and associated proteins
KEGG Orthology (KO) > Brite Hierarchies > Protein families: genetic information processing > Spliceosome
KEGG Orthology (KO) > Brite Hierarchies > Protein families: genetic information processing > Ribosome biogenesis
KEGG Orthology (KO) > Brite Hierarchies > Protein families: genetic information processing > Chaperones and folding catalysts
KEGG Orthology (KO) > Brite Hierarchies > Protein families: genetic information processing > Membrane trafficking
KEGG Orthology (KO) > Brite Hierarchies > Protein families: genetic information processing > Proteasome
KEGG Orthology (KO) > Brite Hierarchies > Protein families: genetic information processing > Mitochondrial biogenesis
KEGG Orthology (KO) > Brite Hierarchies > Protein families: signaling and cellular processes > Exosome
Protein phosphatases and associated proteins > Protein serine/threonine phosphatases > Phosphoprotein phosphatases (PPPs) > Protein phosphatase-5 > PP5-interacting proteins
Spliceosome > Complex B > Other components > Prp19 complex
Spliceosome > Complex C > Other components > Prp19-CDC5 complex
Ribosome biogenesis > Eukaryotic type > Pre-60S particles > Export and cytoplasmic maturation factors
Chaperones and folding catalysts > Heat shock proteins > HSP70 / DNAK
Membrane trafficking > Endocytosis > Clathrin-mediated endocytosis > Other core components
Membrane trafficking > Autophagy > Chaperone mediated autophagy (CMA) > Chaperones
Proteasome > Eukaryotic proteasome > Assembling factors > Other assembling factors
Mitochondrial biogenesis > Mitochondrial protein import machinery > Endoplasmic reticulum membrane and cytosol > Other ER-memrane and cytosol factors
Exosome > Exosomal proteins > Proteins found in most exosomes

Genes in model organisms
Homo sapiens (human): HSPA1A, HSPA1B, HSPA1L, HSPA2, HSPA6, HSPA8
Mus musculus (house mouse): Hspa8, Hspa1l, Hspa1b, Hspa2, Hspa1a
Drosophila melanogaster (fruit fly): Hsp70Ab, Hsp70Bb, Hsp70Aa, Hsp70Ba, Hsc70-4, Hsp68, Hsp70Bbb, Hsp70Bc, Hsc70-2, Hsc70-1
Caenorhabditis elegans (nematode): hsp-70, F11F1.1, hsp-1, F44E5.4, F44E5.5
Saccharomyces cerevisiae (budding yeast): SSA1, SSA3, SSB1, SSA4, SSA2, SSB2
Arabidopsis thaliana (thale cress): Hsp70b, ERD2, AT3G09440, HSP70, cpHsc70-1, Hsp70-2, HSC70-1, cpHsc70-2
Rattus norvegicus (rat): Hspa1b, Hspa8, Hspa1a, Hspa1l, Hspa2, Haus8l2
Danio rerio (zebrafish): hsp70.1, hsp70.2, hsp70.3, hsc70, hsp70l, hspa8b, hspa8, hspa1b
Schizosaccharomyces pombe (fission yeast): ssa2, sks2, ssa1
Oryza sativa japonica (Japanese rice): 107275844, 107279546, 4327388, 4332413, 4332416, 4332420, 4334598, 4338354, 4339012, 4349971, 4349972, 4351208, 4351875, 9271426

Cross-references
GO: 0031072 0140662
TC: 1.A.33.1

References
Hunt C and Morimoto RI. Conserved features of eukaryotic hsp70 genes revealed by comparison with the nucleotide sequence of human hsp70. Proc Natl Acad Sci U S A 82:6455-9 (1985) PMID:3931075
Mayer MP and Bukau B. Hsp70 chaperones: cellular functions and molecular mechanism. Cell Mol Life Sci 62:670-84 (2005) doi:10.1007/s00018-004-4464-6
Perez-Vargas J et al. The peptide-binding and ATPase domains of recombinant hsc70 are required to interact with rotavirus and reduce its infectivity. J Virol 80:3322-31 (2006) doi:10.1128/JVI.80.7.3322-3331.2006
